Regulon: glmS regulon
Species: Staphylococcus carnosus subsp. carnosus TM300
Database: RegPrecise 3
Biological process: Amino sugar metabolism
Effector: Glucosamine-6-phosphate
Regulator family: RF00234
Regulog: glmS - Staphylococcaceae
Regulator type: RNA regulatory element
Size: 1 genes in 1 operons
Method: comparative genomics reconstruction; positions are relative to the first gene's start codon

Regulated operons:
Operon glmS
  Element: AGATATAATTATAGC... at -413 (score 103.6)
  glmS (Sca_1657): Glucosamine--fructose-6-phosphate aminotransferase [isomerizing] (EC 2.6.1.16)
